One subsystem of Haiman2020 Functional enzyme states in the E.coli glycolytic proteome metabolic model (BioModels MODEL2012150003), a genome-scale metabolic model of Escherichia coli: 5 reactions and 1 gene.

1. PFK21
   E_PFK2 + D-Fructose-6-phosphate <-> E_PFK2_c_f6p  (cytosol)
   Genes: b1723

2. PFK23
   ATP + E_PFK2_c_f6p <-> E_PFK2_c_f6p_atp  (cytosol)
   Genes: b1723

3. PFK25
   E_PFK2_c_f6p_atp <-> E_PFK2_c_fdp_adp  (cytosol)
   Genes: b1723

4. PFK24
   E_PFK2_c_fdp_adp <-> ADP + E_PFK2_c_fdp  (cytosol)
   Genes: b1723

5. PFK22
   E_PFK2_c_fdp <-> E_PFK2 + D-Fructose-1-6-bisphosphate  (cytosol)
   Genes: b1723

Subsystem: PFK2 enzyme module reactions